Possible Homo sapiens genes, matched automatically to the figure's text: DLL1, JAG1, KLF4, KLF5

Caption: KLFs in the Notch pathway. The Notch pathway, initiated by ligand (DLL1, DLL3, DLL4, Jagged1, Jagged2) binding to Notch receptors (NOTCH1–4), triggers sequential proteolytic cleavages by ADAM metalloproteases (ADAM10 or ADAM17) and γ-secretase, releasing the intracellular Notch domain (ICN). ICN translocate to the nucleus, forming a transcriptional activation complex with CSL and MAML, and recruiting cofactors such as p300 and KDMA1. In the small intestine and colon, Notch1-mediated activation of HES1 represses KLF4, inhibiting goblet cell differentiation. In Barrett’s esophagus, Notch1 inhibition activates KLF4, inducing columnar cell lineage markers and glandular mucins while reducing squamous keratins. Organoid differentiation from colon tumors requires BMP activation to induce enterocyte markers (KLF4, KRT20, CA1, FABP2) and Notch inhibition to promote goblet cell markers (TFF2, TFF3, AGR2). KLF5 supports intestinal stem cell self-renewal and regenerative capacity by regulating Wnt/Notch target gene enhancers; its loss leads to premature differentiation and stem cell depletion. Created with BioRender.com
Paper: Krüppel-like Factors in the Gastrointestinal Tract. Dharmendra Bhargava, et al. Cells. 2025 Oct;14(19). PMC12523280, F7
Pathway figure: KLFs in the Notch pathway
